Zur regulon
Erythrobacter litoralis HTCC2594, RegPrecise 3

Biological process: Zinc homeostasis
Effector: Zinc ion, (Zn2+)
Regulator family: FUR
Regulator locus tag: ELI_12525
Regulog: Zur - Sphingomonadales
Regulator type: Transcription factor
Regulation mode: repressor
Size: 2 genes in 2 operons
Method: comparative genomics reconstruction; positions are relative to the first gene's start codon

Regulated operons:
- omr. Site: ATAATGTTATTCTGTATCATCCG at -89 (score 5.1). Genes: omr (ELI_11505): Predicted zinc-regulated TonB-dependent outer membrane transporter.
- tonB2. Site: TAGATGTTATGTTGTCACATTAC at -85 (score 6). Genes: tonB2 (ELI_02180): Ferric siderophore transport system, periplasmic binding protein TonB.
